Candidate Homo sapiens genes, from OCR of the figure and alias matching: SMAD2, SMAD3, SMAD1, SMAD5, SMAD9, SMAD4, MTOR

Caption: TGFβ and BMPs signaling pathways. (A) In the canonical pathway, TGFβ and BMPs bind to their respective receptors resulting in phosphorylation of Smad2/3 or Smad1/5/9, respectively. Common Smad4 binds to both Smad complexes and facilitates translocation to the nucleus, thereby activating transcription. (B) Alternatively, after receptor binding, the signal can be transduced via several noncanonical pathways including nitogen-activated protein kinase (MAPK), phosphoinositide 3-kinase (PI3K), and c-Jun N-terminal kinase (JNK), also resulting in gene transcription. Akt, protein kinase B; CRE, cyclic adenosine-monophosphate response element; ERK, extracellular signal-regulated kinases; MEK, mitogen-activated protein kinase kinase; mTOR, mammalian target of rapamycin; SBE, Smad binding element; TAK1, TGFβ-activated kinase 1; TAB1, TAK-1 binding protein 1. Figure created using artwork provided by Somesault1824, licensed under a Creative Commons License (CC BY-NC-SA 4.0).
Paper: The Role of Bone Morphogenetic Proteins in Diabetic Complications. Nimna Perera, et al. ACS Pharmacol Transl Sci. 2020 Feb 14;3(1):11-20. PMC7088895, F1
Pathway figure: TGFB and BMPs signaling pathways
